A lipid-related gene of Danio rerio (LIPID MAPS Proteome Database).

GO function: galactosylceramidase activity (IDA)
GO process: carbohydrate metabolic process (IEA); galactosylceramide catabolic process (IEA)
GO component: lysosome (IDA)
Domains: Glycoside hydrolase superfamily; Glycoside hydrolase, catalytic domain; Glycoside hydrolase, family 59

This is galcb, galactosylceramidase b (Danio rerio).